Organism: Homo sapiens

Regulation collected from pathway and interaction resources:
AKT1 (RAC-alpha serine/threonine-protein kinase) acts on [this gene product] [PhosphoSite; PMID 27220846]
Signalling regulators without a cited paper, each acts on [this gene product]: PRKACA [PhosphoSite]
AR (Androgen receptor) regulates transcription of [this gene product] [HTRIdb; PMID 20610535]
EP300 (Histone acetyltransferase p300) induces transcription of [this gene product] [NTNU.Curated; PMID 17882273]
FOXP3 (Forkhead box protein P3) regulates transcription of [this gene product] [HTRIdb; PMID 20554955]
KAT2B (Histone acetyltransferase KAT2B) induces transcription of [this gene product] [NTNU.Curated; PMID 17882273]
Phosphorylation at Thr795 by PRKACA [PhosphoSite]
Phosphorylation at Thr864 by AKT1 [PhosphoSite]
Phosphorylation at Ser865 by AKT1 [PhosphoSite]
Phosphorylation at Thr866 by AKT1 [PhosphoSite]
Binding partners, no direction known: HIF1AN [HPRD, IntAct, SPIKE; PMID 16189514, 31515488]; NPHP1 [HPRD, SPIKE; PMID 12872123, 16713569]

Intercellular roles and location: intracellular
SignaLink pathways: WNT

Target: INVS
Identifier: Q9Y283
Protein name: Inversin